(22R, 25R)-20alpha-spirost-5-en-3beta-yl hexanoate
Rattus norvegicus, Comparative Toxicogenomics Database, MeSH C514145

Interactions in context:
- (22R, 25R)-20alpha-spirost-5-en-3beta-yl hexanoate inhibits the reaction [[ferrous sulfate co-treated with APP protein alternative form co-treated with Buthionine Sulfoximine] results in decreased expression of SYP protein] (PMID 19850110)
- (22R, 25R)-20alpha-spirost-5-en-3beta-yl hexanoate inhibits the reaction [[ferrous sulfate co-treated with APP protein alternative form co-treated with Buthionine Sulfoximine] results in increased expression of GFAP protein] (PMID 19850110)
- (22R, 25R)-20alpha-spirost-5-en-3beta-yl hexanoate inhibits the reaction [[ferrous sulfate co-treated with APP protein alternative form co-treated with Buthionine Sulfoximine] results in increased phosphorylation of MAPT protein] (PMID 19850110)

Effects on cell and tissue processes:
- (22R, 25R)-20alpha-spirost-5-en-3beta-yl hexanoate inhibits the reaction [APP protein alternative form results in decreased aerobic respiration], in Prosencephalon, Mitochondria (PMID 16787656)
- (22R, 25R)-20alpha-spirost-5-en-3beta-yl hexanoate inhibits the reaction [[[ferrous sulfate co-treated with APP protein alternative form co-treated with Buthionine Sulfoximine] results in increased neuroinflammatory response] which results in increased astrocyte activation], in CA1 Region, Hippocampal (PMID 19850110)
- (22R, 25R)-20alpha-spirost-5-en-3beta-yl hexanoate inhibits the reaction [[ferrous sulfate co-treated with APP protein alternative form co-treated with Buthionine Sulfoximine] results in decreased memory], in Brain (PMID 19850110)
- (22R, 25R)-20alpha-spirost-5-en-3beta-yl hexanoate inhibits the reaction [Carbonyl Cyanide m-Chlorophenyl Hydrazone results in decreased oxidative phosphorylation], in Mitochondria (PMID 16787656)
- (22R, 25R)-20alpha-spirost-5-en-3beta-yl hexanoate inhibits the reaction [[ferrous sulfate co-treated with APP protein alternative form co-treated with Buthionine Sulfoximine] results in increased positive regulation of amyloid fibril formation], in CA1 Region, Hippocampal (PMID 19850110)
